MNXR137661: glycerol-3-phosphate dehydrogenase (methylmenaquinone 7)

Reaction: methylmenaquinone 7 + sn-glycerol 3-phosphate = methymenaquinol 7 + dihydroxyacetone phosphate
Not balanced or not checked.
Compounds:
- methylmenaquinone 7 (MNXM1755; seedM:cpd17027)
- sn-glycerol 3-phosphate (MNXM66; chebi:57597), C3H7O6P, charge -2, SMILES O=P([O-])([O-])OC[C@H](O)CO
- methymenaquinol 7 (MNXM1843; seedM:cpd17026)
- dihydroxyacetone phosphate (MNXM77; chebi:57642), C3H5O6P, charge -2, SMILES O=C(CO)COP(=O)([O-])[O-]
EC numbers: 1.1.99.5 (Transferred entry: 1.1.5.3)

The same reaction in each source database:
- ModelSEED rxn13709 (glycerol-3-phosphate dehydrogenase (methylmenaquinone 7); G3PD8): Glycerol-3-phosphate + methylmenaquinone 7 = Glycerone-phosphate + methymenaquinol 7
